Investigating the utilization mechanism and kinetics of sialic acid mimetics in mammalian cell lines
Investigating the utilization mechanism and kinetics of sialic acid mimetics in mammalian cell lines. Eline A. Visser, et al. RSC Chem Biol. 2025 Oct 29;7(1). PMC12580913, S1

Sialic acid biosynthesis and utilization of SAMs. Sialic acids (Sia) are formed in the de novo biosynthesis pathway from metabolism of glucose (Glc).6,17 Glc is converted to UDP-N-acetylglucosamine (GlcNAc) followed by the two-step action of GNE (UDP-N-acetylglucosamine 2-epimerase/N-acetylmannosamine kinase) that yields N-acetyl-d-mannosamine (ManNAc) 6-phosphate and ManNAc. ManNAc is converted by the sialic acid synthase NANS to Sia-9-phosphate followed by conversion to Sia by NANP (N-acylneuraminate-9-phosphatase). Exogenous free Sias and SAMs, or recycled Sias cleaved by neuraminidases (NEU1-4), can directly enter the cytoplasm or are exported by SLC17A5 (Sialin) from the lysosome in the salvage pathway. SAMs protected with acetyl groups (OAc) are deacetylated by esterases and free Sias in the cytoplasm are activated in the nucleus by conjugation to cytidine monophosphate (CMP) by cytidine monophosphate N-acetylneuraminic acid synthetase (CMAS). CMP-Sia is transported to the Golgi apparatus via SLC35A1 and serves as the donor substrate for the sialyltransferases (STs). SAMs with a fluorine group (X = F) inhibit sialylation resulting in uncapped glycans. Propargyloxycarbonyl (X = Poc) modified SAMs are incorporated into sialoglycans.37 Glycan symbols are drawn according to the SNFG nomenclature.38

Candidate Homo sapiens genes, from OCR of the figure and alias matching: GNE, NPL, NANS, NANP, CMAS, STS, MATN1, SLC35A1, NEU2, SLC17A5, NEU1, NEURL1, EGFL7, NEU4, NEU3, KLK15, POMC, GAL, GALP
